Cyp4a12a (Cytochrome P450 4A12A, Q91WL5), Mus musculus
======================================================

Lipid metabolism enzyme curated in SwissLipids (SLP:000000482). Curated reactions: 10.

- O2 + (5Z,8Z,11Z,14Z)-eicosatetraenoate + reduced-[NADPH--hemoprotein reductase] => H2O + 20-hydroxy-(5Z,8Z,11Z,14Z)-eicosatetraenoate + H+ + oxidized-[NADPH--hemoprotein reductase] [RHEA:39756]
- O2 + (5Z,8Z,11Z,14Z)-eicosatetraenoate + reduced-[NADPH--hemoprotein reductase] => 19-hydroxy-(5Z,8Z,11Z,14Z)-eicosatetraenoate + H2O + H+ + oxidized-[NADPH--hemoprotein reductase] [RHEA:39760]
- dodecanoate + O2 + reduced [NADPH—hemoprotein reductase] => 12-hydroxydodecanate + H+ + H2O + oxidized [NADPH—hemoprotein reductase] [RHEA:38948]
- dodecanoate + O2 + reduced-[NADPH--hemoprotein reductase] => 11-hydroxydodecanoate + H2O + oxidized-[NADPH--hemoprotein reductase] + H+ [RHEA:39752]
- O2 + NADPH + H+ + 20-hydroxy-(5Z,8Z,11Z,14Z)-eicosatetraenoate => 20-oxo-(5Z,8Z,11Z,14Z)-eicosatetraenoate + 2 H2O + NADP+ [RHEA:39768]
- 20-oxo-(5Z,8Z,11Z,14Z)-eicosatetraenoate + O2 + NADPH => NADP+ + H2O + (5Z,8Z,11Z,14Z)-eicosatetraenedioate [RHEA:39772]
- (5Z,8Z,11Z,14Z,17Z)-eicosapentaenoate + O2 + reduced-[NADPH--hemoprotein reductase] => (17R,18S)-epoxy-(5Z,8Z,11Z,14Z)-eicosatetraenoate + H2O + H+ + oxidized-[NADPH--hemoprotein reductase] [RHEA:39780]
- (5Z,8Z,11Z,14Z,17Z)-eicosapentaenoate + O2 + reduced [NADPH—hemoprotein reductase] => (17S,18R)-epoxy-(5Z,8Z,11Z,14Z)-eicosatetraenoate + H2O + H+ + oxidized [NADPH—hemoprotein reductase] [RHEA:39784]
- (5Z,8Z,11Z,14Z,17Z)-eicosapentaenoate + O2 + reduced-[NADPH--hemoprotein reductase] => 19-hydroxy-(5Z,8Z,11Z,14Z,17Z)-eicosapentaenoate + H2O + H+ + oxidized-[NADPH--hemoprotein reductase] [RHEA:39788]
- O2 + (5Z,8Z,11Z,14Z,17Z)-eicosapentaenoate + reduced-[NADPH--hemoprotein reductase] => H2O + oxidized-[NADPH--hemoprotein reductase] + 20-hydroxy-(5Z,8Z,11Z,14Z,17Z)-eicosapentaenoate + H+ [RHEA:39792]